RPL15P17 (Homo sapiens): relations recorded in Comparative Toxicogenomics Database

RPL15P17 is affected by butan-1-ol [PMID 29432896]; thapsigargin [PMID 29453283].